TIMP2 (TIMP metallopeptidase inhibitor 2)
Signalling relations curated in SPIKE. Organism: Homo sapiens.

Upstream: NF-Y activates (+) TIMP2 by transcription regulation [Zhong 2000, PMID 10764764]
Upstream: GNRHR activates (+) TIMP2 [Lamari 2006, PMID 17201186]
Interacts with: PGRMC1 (Y2H) [PMID 17145710, 17353931]; GANAB (Y2H) [PMID 17145710, 17353931]; HSPA4L (Y2H) [PMID 17145710]; PSAT1 (Y2H) [PMID 17145710, 17353931]; RAB3A (Y2H) [PMID 17145710]; ECHS1 (Y2H) [PMID 17145710]; PSMA6 (Y2H) [PMID 17145710, 17353931]; PCMT1 (Y2H) [PMID 17145710]; PSME3 (Y2H) [PMID 17145710]; RPL29 (Y2H) [PMID 17145710]; SNCG (Y2H) [PMID 17145710, 17353931]; NUDC (Y2H) [PMID 17145710]; ADGRG6 (IP) [PMID 17353931]; PAICS (Y2H) [PMID 17145710, 17353931]; MMP14 [PMID 9724659]; PSMA7 (Y2H) [PMID 17145710, 17353931]; MMP2 (Y2H) [PMID 17145710]; NPEPPS (Y2H) [PMID 17145710]; APC2 (Y2H) [PMID 17145710, 17353931]; RANBP1 (Y2H) [PMID 17145710]